# 9-OxoODE
KEGG compound C14766
Also called: 9-KODE; (10E,12Z)-9-Oxooctadeca-10,12-dienoic acid

Properties:
Formula: C18H30O3
Exact mass: 294.2195
Mol weight: 294.43

Pathways:
Linoleic acid metabolism (map00591)

Classification:
Lipids > FA  Fatty acyls > FA02 Octadecanoids > FA0200 Other Octadecanoids

Cross-references:
PubChem: 17395764
LIPIDMAPS: LMFA02000274
NIKKAJI: J711.801E
